Relations of Homo sapiens SPAG17 in Comparative Toxicogenomics Database, through Pathway Commons

SPAG17 is affected by 4,4'-sulfonyldiphenol [PMID 31601247]; aflatoxin B1 [PMID 27153756]; aristolochic acid A [PMID 33212167]; benzo[a]pyrene [PMID 27901495]; bis(2-ethylhexyl) phthalate [PMID 31163220]; butane-2,3-dione [PMID 30710127]; methylmercury chloride [PMID 28001369]; nickel atom [PMID 24768652]; pentane-2,3-dione [PMID 30710127]; sodium arsenite [PMID 34032870, 37682722]; valproic acid [PMID 23179753].